# Argininosuccinate synthase (gene ARGG, UniProt A7GYN4, HMDBP12535); also called Citrulline--aspartate ligase

Organism: Campylobacter curvus 525.92
EC: 6.3.4.5
Domains: Arginosuc_synth (PF00764)

## Reactions
Adenosine triphosphate + Citrulline + L-Aspartic acid = Adenosine monophosphate + Pyrophosphate + Argininosuccinic acid (experimental data; R01954)

## Pathways
Alanine, aspartate and glutamate metabolism (map00250); Arginine biosynthesis (map00220); Biosynthesis of amino acids (map01230); Biosynthesis of secondary metabolites (map01110); L-arginine biosynthesis

## Associated metabolites
Carbamoyl

## Gene Ontology
Biological process: arginine biosynthetic process
Cellular component: cytoplasm
Molecular function: ATP binding; argininosuccinate synthase activity